ISOC2 (Homo sapiens): relations recorded in Comparative Toxicogenomics Database
Pathway Commons computed the links between genes from records about chemicals. Many just mean that two genes share a chemical or a treatment in the cited papers.

ISOC2 has its expression controlled by NOG [PMID 27188386].
ISOC2 has its state changed by AQP7 [PMID 11972053, 32406909]; AQP9 [PMID 11972053, 19341753, 32406909]; AS3MT [PMID 28537708, 32406909]; CTSL [PMID 23968587, 32406909]; GSTO1 [PMID 16930657, 32406909]; PNP [PMID 12928150, 19248796, 32406909]; SLCO1B1 [PMID 16479312, 32406909].
ISOC2 is affected by 3-methylcholanthrene [PMID 20348232]; Delta(9)-tetrahydrocannabinol [PMID 29691375]; Resveratrol [PMID 23557933]; aflatoxin B1 [PMID 30157460]; arsenite(3-) [PMID 32406909]; benzo[a]pyrene [PMID 20106945, 27901495, 32234424]; benzo[e]pyrene [PMID 30157460]; bisphenol A [PMID 34186270, 37567409]; cadmium dichloride [PMID 24527689]; copper(II) sulfate [PMID 19549813]; cyclosporin A [PMID 25562108]; dorsomorphin [PMID 27188386]; entinostat [PMID 26272509, 27188386]; fulvestrant [PMID 31601247]; ivermectin [PMID 32959892]; methapyrilene [PMID 30157460]; paracetamol [PMID 25704631, 29067470]; sunitinib [PMID 31533062]; tunicamycin [PMID 29453283]; urethane [PMID 28818685]; valproic acid [PMID 23179753, 25979313].
ISOC2 is in a complex with AHR; G3BP1.